Candidate Homo sapiens genes, from OCR of the figure and alias matching: RIPK1, MLKL, RIPK3
Candidate Mus musculus genes, from OCR of the figure and alias matching: Ripk1, Mlkl, Ripk3

Caption: Phosphorylated mixed linage kinase domain like (pMLKL) is the only known mediator of necroptosis and its detection defines the activation of this pathway. Potentially, several kinases may phosphorylate MLKL, but only receptor-interacting protein kinase 3 (RIPK3) has been described while this review was written. MLKL carries several phosphorylation sites, and RIPK3 phosphorylates the so-called “activation loop”. However, complete function of pMLKL requires the depohsphorylation at the hinge region that unleashes the deadly activity of a four-helical bundle (4-HB), which binds PIP2 in the plasma membrane and tends to oligomerize with other pMLKL molecules. Downstream of pMLKL, sensitivity of cells to undergo necroptosis is controlled by proteins that control membrane blebbing and microvesical formation. Unlike previously suggested, pMLKL does not directly form pores in the plasma membrane of cells. Full activation of RIPK3 requires the assembly of the necrosome, a higher order structure that consists of oligomerized RIPK3 molecules that are stabilized by HSP90 and CDC-37, two chaperones the loss of which results in defective necroptosis. Several triggers result in the formation of the necrosome. Death receptor (DR), for example, TNFR1-stimulation in the presence of a caspase inhibitor or a dysfunctional caspase-8 represents the most prominent and best investigated stimulus that requires RIPK1 kinase activity for necrosome formation. RIPK1, as RIPK3, contains a rip homotypic-interacting motif (RHIM)-domain that intercalates with the RHIM of RIPK3 and prevents necrosome assembly. Inhibitors of RIPK1 kinase activity, such as Nec-1s and ponatinib, maintain the inactive state of RIPK3 potentially by keeping RHIM–RHIM interactions intact. Necrosome assembly has been repeatedly reported downstream of Toll-like receptors that bind to the intracellular adapter protein TRIF, which also contains a RHIM domain and activation of this pathway results in robust RIPK1-independent necrosome formation. In vivo, reperfusion following ischemic injury severely triggers necroptosis, and several other models have been described, such as injection of recombinant human TNFα into mice. In addition, protein kinase R (PKR) and DAI, a protein that is capable of but functionally not limited to viral DNA sensing activation as triggered by interferons, can activate RIPK1-mediated necrosome formation, but the relative contribution of these two factors remains unclear. Certainly, DAI robustly triggeres necrosome formation via its RHIM domain, possibly via nuclear signalling. However, importantly, necroptosis contributes to acute kidney injury in some models, such as ischemia, but inhibition of necroptosis does not affect other models, such as foliac acid-induced AKI
Paper: Immunological consequences of kidney cell death. Maysa Sarhan, et al. Cell Death Dis. 2018 Feb;9(2):114. PMC5833784, F2
Pathway figure: Immunological consequences of kidney cell death
